SAMD4A: innate immunity interactions
Curated in InnateDB. Organism: Homo sapiens.

STAT5A interacts with SAMD4A (physical association; SAMD4A dna). chromatin immunoprecipitation array, CD4-positive, alpha-beta T cell, peripheral blood, PMID 24497979